Pathway: L-serine biosynthesis
Organism: Streptococcus thermophilus (strain ATCC BAA-250 / LMG 18311)

Class: Amino-acid biosynthesis

Sub-pathway: L-serine from 3-phospho-D-glycerate
Step 2 of 3: Phosphoserine aminotransferase, gene serC (stu1529), UniProt Q5M3A4, EC 2.6.1.52
  O-phospho-L-serine + 2-oxoglutarate = 3-phosphooxypyruvate + L-glutamate [RHEA:14329]
  4-(phosphooxy)-L-threonine + 2-oxoglutarate = (R)-3-hydroxy-2-oxo-4-phosphooxybutanoate + L-glutamate [RHEA:16573]
  Cofactors: pyridoxal 5'-phosphate
  Location: Cytoplasm
  Evidence for the pathway: by sequence model
Step 3 of 3: Phosphoserine phosphatase, gene serB (stu1519), UniProt Q5M3B3, EC 3.1.3.3
  O-phospho-L-serine + H2O = L-serine + phosphate [RHEA:21208] PMID:25848029
  O-phospho-D-serine + H2O = D-serine + phosphate [RHEA:24873] PMID:25848029
  Cofactors: Mg(2+)
  Evidence for the pathway: curator inference
